Enzyme: Transferred to 1.8.1.11
EC 1.6.4.7
Class: Oxidoreductases > Acting on NADH or NADPH > With a disulfide as acceptor (deleted sub-subclass)

[Comment]
  Transferred entry: asparagusate reductase (NADH). Now EC 1.8.1.11, asparagusate reductase

[History]
  EC 1.6.4.7 created 1978, deleted 2002
